O-phospho-L-seryl-tRNASec:L-selenocysteinyl-tRNA synthase (EC 2.9.1.2): catalytic mechanism

A pyridoxal-phosphate dependent protein. Catalyses the conversion of O-phosphoseryl-tRNA(Sec) to selenocysteinyl-tRNA(Sec), part of the selenoprotein biosynthesis pathway. In archaea and eukarya, selenocysteine formation is achieved in a two-step process where O-phosphoseryl-tRNASec kinase phosphorylates the endogenous L-seryl-tRNASec to O-phospho-L-seryl-tRNASec, followed by the conversion of the mis-acylated amino acid-tRNA species to L-selenocysteinyl-tRNASec by Sep-tRNA:Sec-tRNA synthase. The active site is formed at the dimer interface of the tetrameric units, with residues necessary for catalysis originating from both chains.
Reference protein: O-phosphoseryl-tRNA(Sec) selenium transferase, spcS (Q6LZM9) of Methanococcus maripaludis (strain DSM 14266 / JCM 13030 / NBRC 101832 / S2 / LL)
Reaction: selenophosphate (CHEBI:16144) + water (CHEBI:15377) + 3'-(O-phosphonato-L-seryl)adenylyl(2-) group (CHEBI:78551) => 3'-(L-selenocysteinyl)adenylyl(1-) group (CHEBI:78573) + 2 hydrogenphosphate (CHEBI:43474)

Mechanism proposal 1 (rating 3 of 3): The amino group of tRNA-SEC attacks the Schiff base immine, forming a substrate-cofactor-enzyme intermediate. A proton is transferred from the tRNA-SEC nitrogen to that of the Lys278. An external aldamine adduct is formed between the tRNA-SEC substrate and PLP cofactor on elimination of Lys278. Lys278 abstracts a proton from the C(a) of the external aldimine. Electron delocalisation across the aromatic ring facilitates rapid beta-elimination of phosphate, forming dehydroalanyl-tRNASec as the product. An activated water molecule attacks the selenophosphate phosphate substrate, resulting in displacement if selenium which attacks the dehydroalanyl intermediate. A proton is donated to the intermediate from Lys278. Lys278 attacks the external aldimine. An internal proton rearrangement occurs. The side chain nitrogen of Lys278 displaces the anionic form of L-Selenocysteinyl-tRNA(Sec), reforming the internal aldimine.
Step 1. The amino group of tRNA-SEC attacks the Schiff base immine, forming a substrate-cofactor-enzyme intermediate.
Step 2. A proton is transferred from the tRNA-SEC nitrogen to that of the Lys278.
Step 3. An external aldamine adduct is formed between the tRNA-SEC substrate and PLP cofactor on elimination of Lys278.
Step 4. Lys278 abstracts a proton from the C(a) of the external aldimine.
Step 5. Electron delocalization across the aromatic ring facilitates rapid beta-elimination of phosphate, forming dehydroalanyl-tRNASec as the product.
Step 6. An activated water molecule attacks the selenophosphate phosphate substrate, resulting in displacement if selenium which attacks the dehydroalanyl intermediate. A proton is donated to the intermediate from Lys278.
Step 7. Lys278 attacks the external aldimine.
Step 8. An internal proton rearrangement occurs.
Step 9. The side chain nitrogen of Lys278 displaces the anionic form of L-Selenocysteinyl-tRNA(Sec), reforming the internal aldimine.
Step 10. The terminal amine group deprotonates the unidentified base. The unidentified base is thought to correspond to an active site arginine residue, as seen in related mechanisms [PMID:18158303].
Chemical components: bimolecular nucleophilic addition, enzyme-substrate complex formation, intermediate terminated, inferred reaction step, overall product formed, bimolecular nucleophilic substitution, hydrolysis, enzyme-substrate complex cleavage, native state of enzyme regenerated, charge delocalisation, intermediate collapse, cofactor used, overall reactant used, schiff base formed, intermediate formation, proton transfer, intramolecular elimination
References: Structural insights into RNA-dependent eukaryal and archaeal selenocysteine formation (PMID:18158303); The Human SepSecS-tRNASec Complex Reveals the Mechanism of Selenocysteine Formation (PMID:19608919); Dimer-dimer interaction of the bacterial selenocysteine synthase SelA promotes functional active-site formation and catalytic specificity. (PMID:24456689)

Catalytic residues:
- His166 (His166 in PDB 2z67 chain A, CATH 3.40.640.10): electrostatic stabiliser, polar interaction
- Arg72 (Arg72 in PDB 2z67 chain B, CATH 3.40.640.10): attractive charge-charge interaction, electrostatic stabiliser, hydrogen bond donor
- Ser95 (Ser95 in PDB 2z67 chain B, CATH 3.40.640.10): electrostatic stabiliser, hydrogen bond donor
- Gln102 (Gln102 in PDB 2z67 chain B, CATH 3.40.640.10): electrostatic stabiliser, hydrogen bond acceptor, hydrogen bond donor
- Ala249 (Ala249 in PDB 2z67 chain A, CATH 3.40.640.10): steric role, van der waals interaction
- Lys278 (Lys278 in PDB 2z67 chain A, CATH 3.40.640.10): activator, covalently attached, electron pair acceptor, electron pair donor, hydrogen bond acceptor, hydrogen bond donor, nucleofuge, nucleophile, polar interaction, proton acceptor, proton donor
- Arg307 (Arg307 in PDB 2z67 chain B, CATH 3.40.640.10): attractive charge-charge interaction, electrostatic stabiliser, hydrogen bond donor
- Arg94 (Arg94 in PDB 2z67 chain B, CATH 3.40.640.10): attractive charge-charge interaction, electrostatic stabiliser, hydrogen bond donor
